Reaction: acetyl-CoA (MNXM1104266) + 3'-dodecanoyl-3-(2-methylbutanoyl)-4-(3-methylbutanoyl)sucrose (MNXM683052) = 2-acetyl-3'-dodecanoyl-3-(2-methylbutanoyl)-4-(3-methylbutanoyl)sucrose (MNXM683044) + CoA (MNXM727276)
Mass and charge balanced.

The same reaction in each source database:
- MetaCyc: 3'-dodecanoyl-3-(2-methylbutanoyl)-4-(3-methylbutanoyl)sucrose + acetyl-CoA => 2-acetyl-3'-dodecanoyl-3-(2-methylbutanoyl)-4-(3-methylbutanoyl)sucrose + coenzyme A

Names: sucrose-3-(2-methyl)butyryl-4-isovaleroyl-3'-lauroyl-1'-acetyltransferase
EC numbers: 2.3.1
Source identifiers: MetaCyc RXN18C3-45
MetaNetX MNXR165312
